Data on one enzyme class from the literature (BRENDA) (part 4 of 10)

Ma, K.; Robb, F.T.; Adams, M.W. Purification and characterization of NADP-specific alcohol dehydrogenase and glutamate dehydrogenase from the hyperthermophilic archaeon Thermococcus litoralis (1994), Appl. Environ. Microbiol., 60, 562-568.
Organisms: Acetobacter aceti, Drosophila melanogaster, Methanobacterium palustre, Methanoculleus thermophilus, Methanofollis liminatans, Thermoanaerobacter brockii, Zymomonas mobilis, Saccharomyces cerevisiae, Thermococcus litoralis, Saccharolobus solfataricus
Substrates and products: 1,3-propanediol + NADP+ -> ? + NADPH [Thermococcus litoralis]; 1-octanol + NADP+ <=> octanal + NADPH [Thermococcus litoralis]; 1-pentanol + NADP+ <=> n-pentanal + NADPH [Thermococcus litoralis]; ethanol + NADP+ <=> acetaldehyde + NADPH + H+ [Saccharomyces cerevisiae, Zymomonas mobilis, Thermococcus litoralis, Thermoanaerobacter brockii]; isobutanol + NADP+ <=> isobutanal + NADPH + H+ [Thermococcus litoralis]; n-butanol + NADP+ <=> butyraldehyde + NADPH [Zymomonas mobilis, Thermococcus litoralis]; n-heptanol + NADP+ <=> n-heptanal + NADPH [Saccharomyces cerevisiae, Thermococcus litoralis]; n-hexanol + NADP+ <=> n-hexanal + NADPH [Saccharomyces cerevisiae, Thermococcus litoralis]; n-propanol + NADP+ <=> propionaldehyde + NADPH [Thermococcus litoralis]
Cofactors: NAD+ [Thermococcus litoralis]
Activators (+): (NH4)2SO4 [Thermococcus litoralis]
Inhibitors (-): KCl [Thermococcus litoralis]; NaCl [Thermococcus litoralis]; potassium phosphate [Thermococcus litoralis]
KM: 0.033 mM for NADP+ [Thermococcus litoralis]; 0.1 mM for NADPH [Thermococcus litoralis]; 0.4 mM for acetaldehyde [Thermococcus litoralis]; 11.1 mM for ethanol [Thermococcus litoralis]
Specific activity: 31.1 µmol/min/mg [Thermococcus litoralis]
Subunits: dimer [Saccharolobus solfataricus]; tetramer [Thermoanaerobacter brockii, Methanobacterium palustre]; tetramer (4 * 48000, SDS-PAGE) [Thermococcus litoralis]
Molecular weight: 48000 Da (4 * 48000, SDS-PAGE) [Thermococcus litoralis]; 175000 Da [Methanobacterium palustre]; 200000 Da (gel filtration) [Thermococcus litoralis]
pH optimum: 8.8 (ethanol oxidation) [Thermococcus litoralis]
Temperature optimum: 80 °C (ethanol oxidation) [Thermococcus litoralis]
Thermal stability: 85 °C (2 h, 50% activity lost) [Thermococcus litoralis]; 96 °C (15 min, 50% activity lost) [Thermococcus litoralis]; 98 °C (half-life 1-2 min) [Thermoanaerobacter brockii]
Storage: 23°C, loses all of its activity within 1 week when stored anaerobically [Thermococcus litoralis]; 4°C, about 1 week, 50% activity lost [Thermococcus litoralis]

Barski, O.A.; Gabbay, K.H.; Grimshaw, C.E.; Bohren, K.M. Mechanism of human aldehyde reductase: characterization of the active site pocket (1995), Biochemistry, 34, 11264-11275.
Organisms: Homo sapiens
Natural substrates and products: D-glucuronate + NADPH <=> L-gulonate + NADP+; D-glyceraldehyde + NADPH + H+ <=> glycerol + NADP+; L-glyceraldehyde + NADPH <=> glycerol + NADP+; succinic semialdehyde + NADPH + H+ <=> 4-hydroxybutyrate + NADP+
Substrates and products: D-glucuronate + NADPH -> L-gulonate + NADP+; DL-glyceraldehyde + NADPH + H+ <=> glycerol + NADP+; p-carboxybenzaldehyde + NADPH <=> p-carboxybenzyl alcohol + NADP+; p-nitrobenzaldehyde + NADPH <=> p-nitrobenzylalcohol + NADP+
Inhibitors (-): AL1576; Alrestatin; FK366; ponalrestat; Tolrestat; zopolrestat
KM: 0.038 mM for p-Carboxybenzaldehyde (wild-type aldehyde reductase); 0.1 mM for p-Carboxybenzaldehyde (aldehyde reductase, mutant V299C); 0.16 mM for p-nitrobenzaldehyde (wild-type aldehyde reductase); 0.17 mM for Succinic semialdehyde (wild-type aldehyde reductase); 0.38 mM for p-nitrobenzaldehyde (aldehyde reductase, mutant V299C); 0.38 mM for p-Carboxybenzaldehyde (aldehyde reductase, mutant I298A); 0.41 mM for Succinic semialdehyde (aldehyde reductase, mutant V299C); 0.43 mM for p-Carboxybenzaldehyde (aldehyde reductase, mutant I298C); 1.2 mM for p-nitrobenzaldehyde (aldehyde reductase, mutant I298C); 1.5 mM for Succinic semialdehyde (aldehyde reductase, mutant I298C); 1.7 mM for DL-glyceraldehyde (wild-type aldehyde reductase); 1.7 mM for DL-glyceraldehyde (wild type enzyme, at pH 7.0 and 25°C); 1.8 mM for DL-glyceraldehyde (aldehyde reductase, mutant V299C); 1.8 mM for DL-glyceraldehyde (mutant enzyme V299C, at pH 7.0 and 25°C); 2.8 mM for Succinic semialdehyde (aldehyde reductase, mutant I298A); 2.8 mM for p-nitrobenzaldehyde (aldehyde reductase, mutant I298A); 2.8 mM for p-Carboxybenzaldehyde (aldehyde reductase, mutant H112Q); 4.2 mM for D-glucuronate (wild-type aldehyde reductase); 4.2 mM for D-glucuronate (aldehyde reductase, mutant V299C); 5.9 mM for p-nitrobenzaldehyde (aldehyde reductase, mutant H112Q); 11.5 mM for DL-glyceraldehyde (aldehyde reductase, mutant I298C); 11.5 mM for DL-glyceraldehyde (mutant enzyme I298C, at pH 7.0 and 25°C); 18 mM for Succinic semialdehyde (aldehyde reductase, mutant H112Q); 19.5 mM for D-glucuronate (aldehyde reductase, mutant I298C); 26.3 mM for D-glucuronate (aldehyde reductase, mutant I298A); 33 mM for DL-glyceraldehyde (aldehyde reductase, mutant I298A); 33 mM for DL-glyceraldehyde (mutant enzyme I298A, at pH 7.0 and 25°C); 48 mM for D-glucuronate (aldehyde reductase, mutant H112Q); 76 mM for DL-glyceraldehyde (aldehyde reductase, mutant H112Q); 76 mM for DL-glyceraldehyde (mutant enzyme H112Q, at pH 7.0 and 25°C)
pH range: 5.5-10
Purification: wild-type aldehyde reductase and mutant A H112Q

Barski, O.A.; Gabbay, K.H.; Bohren, K.M. The C-terminal loop of aldehyde reductase determines the substrate and inhibitor specificity (1996), Biochemistry, 35, 14276-14280.
Organisms: Homo sapiens
Natural substrates and products: D-glucuronate + NADPH <=> L-gulonate + NADP+; succinic semialdehyde + NADPH + H+ <=> 4-hydroxybutyrate + NADP+
Substrates and products: D-glucuronate + NADPH -> L-gulonate + NADP+; DL-glyceraldehyde + NADPH + H+ <=> glycerol + NADP+; p-carboxybenzaldehyde + NADPH <=> p-carboxybenzyl alcohol + NADP+; p-nitrobenzaldehyde + NADPH -> p-nitrobenzylalcohol + NADP+
Inhibitors (-): 3,3'-tetramethylenglutaric acid; AL1576; Alrestatin; FK366; ponalrestat; sorbinil; Tolrestat; zopolrestat
KM: 0.038 mM for p-Carboxybenzaldehyde (wild-type aldehyde reductase); 0.11 mM for p-Carboxybenzaldehyde (aldehyde reductase, mutant R308A); 0.16 mM for p-nitrobenzaldehyde (wild-type aldehyde reductase); 0.17 mM for Succinic semialdehyde (wild-type aldehyde reductase); 0.2 mM for Succinic semialdehyde (aldehyde reductase, mutant R308A); 0.25 mM for p-nitrobenzaldehyde (aldehyde reductase, mutant R308A); 0.38 mM for p-nitrobenzaldehyde (mutant R311A); 1.7 mM for DL-glyceraldehyde (wild-type aldehyde reductase); 1.7 mM for DL-glyceraldehyde (wild type enzyme, at pH 7.0 and 25°C); 2.2 mM for DL-glyceraldehyde (aldehyde reductase, mutant R311A); 2.2 mM for DL-glyceraldehyde (mutant enzyme R311A, at pH 7.0 and 25°C); 2.3 mM for DL-glyceraldehyde (aldehyde reductase, mutant R308A); 2.3 mM for DL-glyceraldehyde (mutant enzyme R308A, at pH 7.0 and 25°C); 4 mM for p-Carboxybenzaldehyde (aldehyde reductase, mutant R311A); 4.2 mM for D-glucuronate (wild-type aldehyde reductase); 7.5 mM for D-glucuronate (aldehyde reductase, mutant R308A); 14.1 mM for Succinic semialdehyde (aldehyde reductase, mutant R311A); 364 mM for D-glucuronate (aldehyde reductase, mutant R311A)
Localisation: cytosol
Molecular weight: 35000 Da

Bogin, O.; Peretz, M.; Burstein, Y. Thermoanaerobacter brockii alcohol dehydrogenase: characterization of the active site metal and its ligand amino acids (1997), Protein Sci., 6, 450-458.
Organisms: Equus sp., Homo sapiens, Saccharomyces cerevisiae, Thermoanaerobacter brockii
Substrates and products: cyclopentanol + NADP+ <=> cyclopentanal + NADPH [Thermoanaerobacter brockii]
KM: 7 mM for 2-butanol (r-TBADH, wild-type, mutant D150C-TBADH) [Thermoanaerobacter brockii]; 7.17 mM for 2-butanol (mutant H59Q-TBADH) [Thermoanaerobacter brockii]; 8.45 mM for Cyclopentanol (r-TBADH, wild-type) [Thermoanaerobacter brockii]; 8.7 mM for Cyclopentanol (mutant H59Q-TBADH) [Thermoanaerobacter brockii]; 9.2 mM for 2-butanol (mutant C37A-TBADH) [Thermoanaerobacter brockii]; 16.71 mM for Cyclopentanol (mutant D150C-TBADH) [Thermoanaerobacter brockii]; 19.33 mM for Cyclopentanol (mutant C37S-TBADH) [Thermoanaerobacter brockii]
Source tissue: liver [Homo sapiens, Equus sp.]
Subunits: tetramer [Thermoanaerobacter brockii]
Cloning: gene coding for TBADH cloned and overexpressed in Escherichia coli [Thermoanaerobacter brockii]

Li, D.; Stevenson, K.J. Purification and sequence analysis of a novel NADP(H)-dependent type III alcohol dehydrogenase from Thermococcus strain AN1 (1997), J. Bacteriol., 179, 4433-4437.
Organisms: Bacillus methanolicus, Clostridium acetobutylicum, Drosophila melanogaster, Escherichia coli, Thermococcus sp., Thermococcus sp. AN1, Zymomonas mobilis, Saccharomyces cerevisiae
Substrates and products: 1-octanol + NADP+ <=> octanal + NADPH [Thermococcus sp.]; 1-pentanol + NADP+ <=> n-pentanal + NADPH [Thermococcus sp.]; acetaldehyde + NADPH + H+ -> ethanol + NADP+ [Thermococcus sp., Thermococcus sp. AN1]; benzyl alcohol + NAD+ <=> benzaldehyde + NADH + H+ [Thermococcus sp.]; ethanol + NADP+ <=> acetaldehyde + NADPH + H+ [Escherichia coli, Saccharomyces cerevisiae, Zymomonas mobilis, Clostridium acetobutylicum, Thermococcus sp., Thermococcus sp. AN1]; methanol, isopropanol and glycerol are no substrates [Thermococcus sp., Thermococcus sp. AN1]; n-butanol + NADP+ <=> butyraldehyde + NADPH [Zymomonas mobilis, Thermococcus sp., Thermococcus sp. AN1]; n-propanol + NADP+ <=> propionaldehyde + NADPH [Thermococcus sp., Thermococcus sp. AN1]
Cofactors: NADPH [Thermococcus sp.]
KM: 0.08 mM for NADP+ [Thermococcus sp.]; 0.12-0.13 mM for acetaldehyde [Thermococcus sp.]; 1.4 mM for butanol [Thermococcus sp.]; 1.5 mM for NAD+ [Thermococcus sp.]; 10 mM for ethanol [Thermococcus sp.]; 12 mM for n-Propanol [Thermococcus sp.]
Specific activity: 3.2 µmol/min/mg [Thermococcus sp.]
Subunits: tetramer (4 * 46700) [Thermococcus sp.]
Molecular weight: 46700 Da (4 * 46700) [Thermococcus sp.]; 158000 Da (gel filtration) [Thermococcus sp.]
pH optimum: 6.8-7 (ethanol as substrate) [Thermococcus sp.]
Temperature optimum: 85 °C (ethanol as substrate) [Thermococcus sp.]
Thermal stability: 80 °C (half-life of 16 min) [Thermococcus sp.]
Storage: 4°C half-life 6-7 days when stored aerobically [Thermococcus sp.]
Cloning: gene cloned and sequenced [Thermococcus sp.]

Van Iersel, M.F.; Eppink, M.H.; van Berkel, W.J.; Rombouts, F.M.; Abee, T. Purification and characterization of a novel NADP-dependent branched-chain alcohol dehydrogenase from Saccharomyces cerevisiae (1997), Appl. Environ. Microbiol., 63, 4079-4082.
Organisms: Acinetobacter calcoaceticus, Saccharomyces cerevisiae
Substrates and products: 2-methylbutanal + NADPH <=> 2-methylbutanol + NADP+ [Saccharomyces cerevisiae]; 3-methylbutanal + NADPH <=> 3-methylbutanol + NADP+ [Saccharomyces cerevisiae]; ethanol + NADP+ -> acetaldehyde + NADPH + H+ [Saccharomyces cerevisiae]; hexanal + NADPH + H+ <=> hexanol + NADP+ [Saccharomyces cerevisiae]; n-heptanol + NADP+ <=> n-heptanal + NADPH [Saccharomyces cerevisiae]; n-hexanol + NADP+ <=> n-hexanal + NADPH [Saccharomyces cerevisiae]; pentanal + NADPH <=> pentanol + NADP+ [Saccharomyces cerevisiae]; propanal + NADPH + H+ <=> propanol + NADP+ [Saccharomyces cerevisiae]; trans-2-hexenol + NADP+ <=> trans-2-hexenal + NADPH [Saccharomyces cerevisiae]
KM: 0.16 mM for pentanal (coenzyme NADPH) [Saccharomyces cerevisiae]; 0.18 mM for hexanal (coenzyme NADPH) [Saccharomyces cerevisiae]; 0.21 mM for 3-Methylbutanal (coenzyme NADPH) [Saccharomyces cerevisiae]; 0.27 mM for Heptanal (coenzyme NADPH) [Saccharomyces cerevisiae]; 0.83 mM for hexanal (coenzyme NADH) [Saccharomyces cerevisiae]; 1.22 mM for Hexanol (coenzyme NADPH) [Saccharomyces cerevisiae]; 1.69 mM for trans-2-hexenol (coenzyme NADPH) [Saccharomyces cerevisiae]; 1.85 mM for 2-methylbutanal (coenzyme NADPH) [Saccharomyces cerevisiae]; 1.89 mM for 3-Methylbutanal (coenzyme NADH) [Saccharomyces cerevisiae]; 2.76 mM for Butanal (coenzyme NADPH) [Saccharomyces cerevisiae]; 3.01 mM for pentanal (coenzyme NADH) [Saccharomyces cerevisiae]; 4.25 mM for Heptanal (coenzyme NADH) [Saccharomyces cerevisiae]; 17.7 mM for 2-methylbutanal (coenzyme NADH) [Saccharomyces cerevisiae]; 23.1 mM for Butanal (coenzyme NADH) [Saccharomyces cerevisiae]; 27 mM for propanal (coenzyme NADH) [Saccharomyces cerevisiae]; 38.9 mM for propanal (coenzyme NADPH) [Saccharomyces cerevisiae]; 158 mM for acetaldehyde [Saccharomyces cerevisiae]
Specific activity: 61.6 µmol/min/mg [Saccharomyces cerevisiae]
Subunits: monomer (1 * 37000, SDS-PAGE) [Saccharomyces cerevisiae]
Molecular weight: 37000 Da (gel filtration) [Saccharomyces cerevisiae]
Purification: partial [Acinetobacter calcoaceticus]

Udovikova, E.A.; Wojtczak, L. Mitochondrial aldehyde reductase: identification and characterization in rat liver and kidney cortex (1998), Int. J. Biochem. Cell Biol., 30, 597-608.
Organisms: Rattus norvegicus
Natural substrates and products: D-glyceraldehyde + NADPH + H+ <=> glycerol + NADP+; L-glyceraldehyde + NADPH <=> glycerol + NADP+
Substrates and products: methylglyoxal + NADPH <=> ? + NADP+; p-nitrobenzaldehyde + NADPH <=> p-nitrobenzylalcohol + NADP+
Inhibitors (-): AL1576; AL4114; ONO-2235
KM: 0.12 mM for p-nitrobenzaldehyde
Localisation: cytosol; mitochondrion
Source tissue: heart; kidney; liver
pH optimum: 6-7

Colrat, S.; Latche, A.; Guis, M.; Pech, J.C.; Bouzayen, M.; Fallot, J.; Roustan, J.P. Purification and characterization of a NADPH-dependent aldehyde reductase from mung bean that detoxifies eutypine, a toxin from Eutypa lata1 (1999), Plant Physiol., 119, 621-626.
Organisms: Thermococcus sp., Vigna radiata
Natural substrates and products: (4-hydroxy-3-[3-methyl-3-butene-1-ynyl]benzaldehyde) + NADPH + H+ => (4-hydroxy-3-[3-methyl-3-butene-1-ynyl]benzyl alcohol) + NADP+ (eutypine, a toxin produced by Eutypa lata, the causal agent of Eutypa dieback in the grapevine Vitis vinifera; product: eutypinol, non-toxic metabolite) [Vigna radiata]
Substrates and products: 2-methoxybenzaldehyde + NADPH + H+ -> 2-methoxybenzyl alcohol + NADP+ [Vigna radiata]; 4-pyridinecarboxaldehyde + NADPH -> 4-pyridinemethanol + NADP+ [Vigna radiata]; benzaldehyde + NADPH -> benzyl alcohol + NADP+ [Vigna radiata]; coniferaldehyde + NADPH -> coniferyl alcohol + NADP+ (converted less efficiently than eutypine) [Vigna radiata]; furaldehyde + NADPH -> furfuryl alcohol + NADP+ [Vigna radiata]; hexanal + NADPH + H+ -> hexanol + NADP+ [Vigna radiata]; m-fluorobenzaldehyde + NADPH + H+ -> m-fluorobenzyl alcohol + NADP+ [Vigna radiata]; m-methoxybenzaldehyde + NADPH + H+ -> m-methoxybenzyl alcohol + NADP+ [Vigna radiata]; m-methylbenzaldehyde + NADPH -> m-methylbenzyl alcohol + NADP+ [Vigna radiata]; m-nitrobenzaldehyde + NADPH -> m-nitrobenzylalcohol + NADP+ [Vigna radiata]; dihydroquercitin and dihydromyricetin are no substrates [Vigna radiata]; n-decanal + NADPH + H+ -> n-decanol + NADP+ (converted less efficiently than eutypine) [Vigna radiata]; o-fluorobenzaldehyde + NADPH + H+ -> o-fluorobenzyl alcohol + NADP+ [Vigna radiata]; o-methylbenzaldehyde + NADPH -> o-methylbenzyl alcohol + NADP+ [Vigna radiata]; o-nitrobenzaldehyde + NADPH -> o-nitrobenzylalcohol + NADP+ [Vigna radiata]; p-fluorobenzaldehyde + NADPH + H+ -> p-fluorobenzyl alcohol + NADP+ [Vigna radiata]; p-methoxybenzaldehyde + NADPH + H+ -> p-methoxybenzyl alcohol + NADP+ [Vigna radiata]; p-methylbenzaldehyde + NADPH -> p-methylbenzyl alcohol + NADP+ [Vigna radiata]; p-nitrobenzaldehyde + NADPH -> p-nitrobenzylalcohol + NADP+ [Vigna radiata]; propionaldehyde + NADPH -> propanol + NADP+ [Vigna radiata]; salicylaldehyde + NADPH -> 2-hydroxymethylphenol + NADP+ [Vigna radiata]; sinapaldehyde + NADPH + H+ -> sinapyl alcohol + NADP+ (converted less efficiently than eutypine) [Vigna radiata]; trans-cinnamaldehyde + NADPH -> cinnamyl alcohol + NADP+ (converted less efficiently than eutypine) [Vigna radiata]
Cofactors: NADPH [Vigna radiata, Thermococcus sp.]
KM: 0.0029 mM for m-nitrobenzaldehyde [Vigna radiata]; 0.0033 mM for decanal [Vigna radiata]; 0.0045 mM for 4-pyridine carboxaldehyde [Vigna radiata]; 0.0053 mM for 4-nitrobenzaldehyde [Vigna radiata]; 0.0054 mM for 3-Fluorobenzaldehyde [Vigna radiata]; 0.0063 mM for (4-hydroxy-3-[3-methyl-3-butene-1-ynyl]benzaldehyde) (eutypine) [Vigna radiata]; 0.015 mM for 1-hexanal [Vigna radiata]; 0.02 mM for m-methylbenzaldehyde [Vigna radiata]; 0.033 mM for benzaldehyde [Vigna radiata]; 0.04 mM for p-fluorobenzaldehyde [Vigna radiata]; 0.041 mM for p-methylbenzaldehyde [Vigna radiata]; 0.049 mM for 2-Methoxybenzaldehyde [Vigna radiata]; 0.06 mM for coniferylaldehyde [Vigna radiata]; 0.066 mM for Salicylaldehyde [Vigna radiata]; 0.087 mM for propionaldehyde [Vigna radiata]; 0.099 mM for cinnamaldehyde [Vigna radiata]; 0.125 mM for o-methylbenzaldehyde [Vigna radiata]; 0.126 mM for sinapylaldehyde [Vigna radiata]; 0.15 mM for p-Methoxybenzaldehyde [Vigna radiata]; 0.207 mM for furaldehyde [Vigna radiata]; 0.212 mM for m-methoxybenzaldehyde [Vigna radiata]; 0.376 mM for o-nitrobenzaldehyde [Vigna radiata]; 0.702 mM for o-fluorobenzaldehyde [Vigna radiata]
Specific activity: 891 nkat/mg [Vigna radiata]
Subunits: monomer [Vigna radiata]; monomer (1 * 36000) [Thermococcus sp.]
Molecular weight: 36000 Da [Vigna radiata]; 36000 Da (1 * 36000) [Thermococcus sp.]
pH range: 6.2-7.5 [Vigna radiata]
Application: agriculture (detoxification of eutypine toxin from Eutypa lata, the causal agent of Eutypa dieback in the grapevine Vitis vinifera) [Vigna radiata]

Peralba, J.M.; Cederlund, E.; Crosas, B.; Moreno, A.; Julia, P.; Martinez, S.E.; Persson, B.; Farr s, J.; Pares, X.; Jornvall, H. Structural and enzymatic properties of a gastric NADP(H)-dependent and retinal-active alcohol dehydrogenase (1999), J. Biol. Chem., 274, 26021-26026.
Organisms: Clostridium beijerinckii, Entamoeba histolytica, Thermoanaerobacter brockii, Thermoanaerobacter ethanolicus, Pelophylax perezi
Substrates and products: (2E)-hex-2-enal + NADPH + H+ <=> (2E)-2-hexen-1-ol + NADP+ [Pelophylax perezi]; 1-octanol + NADP+ <=> octanal + NADPH [Pelophylax perezi]; 1-pentanol + NADP+ <=> n-pentanal + NADPH [Thermoanaerobacter ethanolicus, Pelophylax perezi]; 13-cis-retinal + NADPH -> 13-cis-retinol + NADP+ [Pelophylax perezi]; 2-butanol + NADP+ <=> butan-2-one + NADPH [Thermoanaerobacter ethanolicus, Thermoanaerobacter brockii, Pelophylax perezi]; 3-nitrobenzaldehyde + NADH + H+ <=> 3-nitrobenzyl alcohol + NAD+ [Pelophylax perezi]; 9-cis-retinal + NADPH <=> 9-cis-retinol + NADP+ [Pelophylax perezi]; 9-cis-retinol + NADP+ <=> 9-cis-retinal + NADPH [Pelophylax perezi]; acetaldehyde + NADPH + H+ -> ethanol + NADP+ [Thermoanaerobacter ethanolicus, Pelophylax perezi]; all-trans-retinal + NADPH + H+ <=> all-trans-retinol + NADP+ [Pelophylax perezi]; all-trans-retinol + NADP+ <=> all-trans-retinal + NADPH [Pelophylax perezi]; ethanol + NAD+ <=> acetaldehyde + NADH + H+ [Pelophylax perezi]; ethanol + NADP+ <=> acetaldehyde + NADPH + H+ [Clostridium beijerinckii, Thermoanaerobacter ethanolicus, Thermoanaerobacter brockii, Pelophylax perezi]; hexanal + NADPH + H+ <=> hexanol + NADP+ [Pelophylax perezi]; m-nitrobenzaldehyde + NADPH <=> m-nitrobenzylalcohol + NADP+ [Pelophylax perezi]; n-butanol + NADP+ <=> butyraldehyde + NADPH [Thermoanaerobacter ethanolicus, Pelophylax perezi]; n-butyraldehyde + NADPH <=> n-butanol + NADP+ [Thermoanaerobacter ethanolicus, Pelophylax perezi]; n-hexanol + NADP+ <=> n-hexanal + NADPH [Pelophylax perezi]; n-octanal + NADPH + H+ <=> n-octanol + NADP+ [Pelophylax perezi]; octanol + NAD+ <=> octanal + NADH + H+ [Pelophylax perezi]; octanol + NADP+ <=> octanal + NADPH + H+ [Pelophylax perezi]; pentanal + NADPH <=> pentanol + NADP+ [Pelophylax perezi]; trans-2-hexenol + NADP+ <=> trans-2-hexenal + NADPH [Pelophylax perezi]
KM: 0.002 mM for m-nitrobenzaldehyde [Pelophylax perezi]; 0.008 mM for all-trans-retinal [Pelophylax perezi]; 0.009 mM for 9-cis-retinal [Pelophylax perezi]; 0.01 mM for octanal [Pelophylax perezi]; 0.012 mM for NADPH (m-nitrobenzaldehyde as substrate) [Pelophylax perezi]; 0.015 mM for 13-cis-retinal [Pelophylax perezi]; 0.019 mM for 9-cis-retinol [Pelophylax perezi]; 0.02 mM for all-trans-retinol [Pelophylax perezi]; 0.03 mM for NADP+ [Pelophylax perezi]; 0.04 mM for hexanal [Pelophylax perezi]; 0.06 mM for trans-2-hexenal [Pelophylax perezi]; 0.06 mM for NADP+ (ethanol as substrate) [Pelophylax perezi]; 0.07 mM for pentanal [Pelophylax perezi]; 0.09 mM for Octanol [Pelophylax perezi]; 0.11 mM for Butanal [Pelophylax perezi]; 0.15 mM for Octanol [Pelophylax perezi]; 0.2 mM for NAD+ (ethanol as substrate) [Pelophylax perezi]; 0.22 mM for trans-2-hexenol [Pelophylax perezi]; 0.22 mM for Pentanol (at pH 10) [Pelophylax perezi]; 0.35 mM for Hexanol [Pelophylax perezi]; 0.52 mM for NADH (m-nitrobenzaldehyde as substrate) [Pelophylax perezi]; 0.8 mM for NAD+ (octanol as substrate) [Pelophylax perezi]; 1.1 mM for Pentanol [Pelophylax perezi]; 1.7 mM for butanol (at pH 10) [Pelophylax perezi]; 7 mM for acetaldehyde [Pelophylax perezi]; 8.2 mM for butanol [Pelophylax perezi]; 70 mM for ethanol [Pelophylax perezi]; 170 mM for 2-butanol [Pelophylax perezi]; 600 mM for ethanol [Pelophylax perezi]
Source tissue: liver [Pelophylax perezi]; stomach [Pelophylax perezi]
Subunits: dimer (2 * 44000, SDS-PAGE) [Pelophylax perezi]
Molecular weight: 44000 Da (2 * 44000, SDS-PAGE) [Pelophylax perezi]; 80000 Da (gel filtration) [Pelophylax perezi]
Cloning: frog stomach ADH cDNA cloned [Pelophylax perezi]

Antoine, E.; Rolland, J.L.; Raffin, J.P.; Dietrich, J. Cloning and over-expression in Escherichia coli of the gene encoding NADPH group III alcohol dehydrogenase from Thermococcus hydrothermalis. Characterization and comparison of the native and the recombinant enzymes (1999), Eur. J. Biochem., 264, 880-889.
Organisms: Aquifex aeolicus, Archaeoglobus fulgidus, Bacillus methanolicus, Clostridium acetobutylicum, Pyrococcus furiosus, Schizosaccharomyces pombe, Thermococcus hydrothermalis, Thermococcus litoralis, Thermococcus zilligii, Zymomonas mobilis, Saccharomyces cerevisiae, Saccharolobus solfataricus
Substrates and products: 1,3-propanediol + NADP+ -> ? + NADPH [Archaeoglobus fulgidus, Thermococcus litoralis]; benzaldehyde + NADPH + H+ <=> benzyl alcohol + NADP+ [Thermococcus hydrothermalis]; benzyl alcohol + NADP+ <=> benzaldehyde + NADPH + H+ [Thermococcus hydrothermalis]; glycerol + NADP+ <=> DL-glyceraldehyde + NADPH + H+ [Thermococcus hydrothermalis]; methanol + NADP+ <=> formaldehyde + NADPH + H+ [Thermococcus hydrothermalis]
KM: 0.01 mM for benzaldehyde (co-substrate NADP) [Thermococcus hydrothermalis]; 0.13 mM for NADPH (benzaldehyde as substrate) [Thermococcus hydrothermalis]; 0.8 mM for NADP+ (benzyl aclohol as substrate) [Thermococcus hydrothermalis]; 2 mM for benzyl alcohol (co-substrate NADP) [Thermococcus hydrothermalis]
Specific activity: 6.66 µmol/min/mg (native enzyme) [Thermococcus hydrothermalis]; 24 µmol/min/mg (recombinant enzyme) [Thermococcus hydrothermalis]
Subunits: dimer [Saccharolobus solfataricus, Thermococcus hydrothermalis]; tetramer [Thermococcus litoralis]; tetramer (4 * 45000, pH 10.5) [Thermococcus hydrothermalis]
Molecular weight: 45000 Da (4 * 45000, pH 10.5) [Thermococcus hydrothermalis]; 80500 Da (pH-dependent enzyme structure, pH 7.5) [Thermococcus hydrothermalis]; 197000 Da (pH-dependent enzyme structure, pH 10.5) [Thermococcus hydrothermalis]
pH optimum: 7.5 (optimum for aldehyde reduction) [Thermococcus hydrothermalis]; 10.5 (optimum for alcohol oxidation) [Thermococcus hydrothermalis]
Cloning: ADH gene cloned and overexpressed in Escherichia coli [Thermococcus zilligii]; gene encoding NADPH group III alcohol dehydrogenase cloned and overexpressed in Escherichia coli [Thermococcus hydrothermalis]

Li, C.; Heatwole, J.; Soelaiman, S.; Shoham, M. Crystal structure of a thermophilic alcohol dehydrogenase substrate complex suggests determinants of substrate specificity and thermostability (1999), Proteins, 37, 619-627.
Organisms: Thermoanaerobacter brockii
Substrates and products: 2-butanol + NADP+ <=> butan-2-one + NADPH

Tani, A.; Sakai, Y.; Ishige, T.; Kato, N. Thermostable NADP(+)-dependent medium-chain alcohol dehydrogenase from Acinetobacter sp. strain M-1: purification and characterization and gene expression in Escherichia coli (2000), Appl. Environ. Microbiol., 66, 5231-5235.
Organisms: Acinetobacter calcoaceticus, Acinetobacter sp., Acinetobacter sp. M-1
Substrates and products: 2,4-hexadienal + NADPH -> 2,4-hexadien-1-ol + NADP+ [Acinetobacter sp.]; 2-decanone + NADPH -> 2-decanol + NADP+ [Acinetobacter sp.]; 2-methylundecanal + NADPH -> 2-methylundecanol + NADP+ [Acinetobacter sp.]; 3-heptanone + NADPH -> 3-heptanol + NADP+ [Acinetobacter sp.]; 3-octanone + NADPH -> 3-octanol + NADP+ [Acinetobacter sp.]; acetaldehyde + NADPH + H+ -> ethanol + NADP+ [Acinetobacter sp., Acinetobacter sp. M-1]; anisaldehyde + NADPH + H+ <=> anisyl alcohol + NADP+ [Acinetobacter sp.]; benzaldehyde + NADPH <=> benzyl alcohol + NADP+ [Acinetobacter sp., Acinetobacter sp. M-1]; hexadecanol + NADP+ <=> hexadecanal + NADPH [Acinetobacter calcoaceticus]; hexanal + NADPH + H+ <=> hexanol + NADP+ [Acinetobacter sp., Acinetobacter sp. M-1]; m-fluorobenzaldehyde + NADPH + H+ -> m-fluorobenzyl alcohol + NADP+ [Acinetobacter sp.]; m-methylbenzaldehyde + NADPH -> m-methylbenzyl alcohol + NADP+ [Acinetobacter sp.]; n-butyraldehyde + NADPH <=> n-butanol + NADP+ [Acinetobacter sp.]; n-decanal + NADPH + H+ <=> n-decanol + NADP+ [Acinetobacter sp.]; n-dodecanal + NADPH + H+ <=> n-dodecanol + NADP+ [Acinetobacter sp.]; n-heptanal + NADPH <=> heptanol + NADP+ [Acinetobacter sp.]; n-octanal + NADPH + H+ <=> n-octanol + NADP+ [Acinetobacter sp.]; nonanal + NADPH -> ? + NADP+ [Acinetobacter sp.]; o-fluorobenzaldehyde + NADPH + H+ -> o-fluorobenzyl alcohol + NADP+ [Acinetobacter sp.]; o-methylbenzaldehyde + NADPH -> o-methylbenzyl alcohol + NADP+ [Acinetobacter sp.]; p-fluorobenzaldehyde + NADPH + H+ -> p-fluorobenzyl alcohol + NADP+ [Acinetobacter sp.]; p-methylbenzaldehyde + NADPH -> p-methylbenzyl alcohol + NADP+ [Acinetobacter sp.]; pentanal + NADPH <=> pentanol + NADP+ [Acinetobacter sp., Acinetobacter sp. M-1]; phenylacetaldehyde + NADPH + H+ <=> phenylethanol + NADP+ [Acinetobacter sp., Acinetobacter sp. M-1]; propanal + NADPH + H+ <=> propanol + NADP+ [Acinetobacter sp.]; tetradecanal + NADPH <=> tetradecanol [Acinetobacter sp.]; trans-2-decenal + NADPH -> trans-2-decen-1-ol + NADP+ [Acinetobacter sp.]; trans-cinnamaldehyde + NADPH -> cinnamyl alcohol + NADP+ [Acinetobacter sp.]; tridecanal + NADPH <=> tridecanol + NADP+ [Acinetobacter sp.]; undecanal + NADPH -> undecanol + NADP+ [Acinetobacter sp.]; vitamin A aldehyde + NADPH -> ? + NADP+ [Acinetobacter sp.]
Activators (+): hexadecane (induces enzyme) [Acinetobacter sp.]
Inhibitors (-): Ag+ (100% inhibition) [Acinetobacter sp.]; Ca2+ (26% inhibition) [Acinetobacter sp.]; Co2+ (91% inhibition) [Acinetobacter sp.]; Hg2+ (100% inhibition) [Acinetobacter sp.]; iodoacetamide [Acinetobacter sp.]; Mn2+ (29% inhibition) [Acinetobacter sp.]; N-ethylmaleimide [Acinetobacter sp.]; Ni2+ (84% inhibition) [Acinetobacter sp.]; p-mercuribenzoate [Acinetobacter sp.]; Zn2+ (100% inhibition) [Acinetobacter sp.]
Specific activity: 1.7 µmol/min/mg (recombinant enzyme, expressed in Escherichia coli JM109) [Acinetobacter sp.]; 560 µmol/min/mg [Acinetobacter sp.]
Subunits: tetramer (4 * 40000, SDS-PAGE) [Acinetobacter sp.]
Molecular weight: 40000 Da (4 * 40000, SDS-PAGE) [Acinetobacter sp.]; 160000 Da (gel filtration) [Acinetobacter sp.]
pH optimum: 7 (n-heptanal reduction) [Acinetobacter sp.]; 9.5 (n-heptanol oxidation) [Acinetobacter sp.]
pH stability: 8-9 [Acinetobacter sp.]
Thermal stability: 70 °C (retains 90% activity after 40 min) [Acinetobacter sp.]
Stability: unstable [Acinetobacter calcoaceticus]
Cloning: alrA gene PCR amplified, cloned and highly expressed in Escherichia coli JM109 [Acinetobacter sp.]
Purification: wild-type and recombinant protein [Acinetobacter sp.]
Application: synthesis (develpoment of conversion processes for petrochemicals and oil-contaminated environments, cinnamyl aldehyde and cinnamyl alcohol used in flavor and perfume industry, anisaldehyde is used for perfume and toilet soaps, decylalcohol is used in the manufacture of plasticizers, a production system for this enzyme may be useful for industrial application as a biocatalyst in the future) [Acinetobacter sp.]; synthesis (reduction of industrially important compounds cinnamyl aldehyde and anisaldehyde, industrial bioconversion of useful alcohols and aldehydes) [Acinetobacter sp.]

Galamba, A.; Soetaert, K.; Buyssens, P.; Monnaie, D.; Jacobs, P.; Content, J. Molecular and biochemical characterization of Mycobacterium smegmatis alcohol dehydrogenase C (2001), FEMS Microbiol. Lett., 196, 51-56.
Organisms: Bacillus subtilis, Equus sp., Escherichia coli, Helicobacter pylori, Mycobacterium avium, Mycobacterium avium subsp. paratuberculosis, Mycobacterium leprae, Mycobacterium tuberculosis variant bovis, Mycolicibacterium smegmatis, Mycobacterium tuberculosis
Substrates and products: benzaldehyde + NADPH <=> benzyl alcohol + NADP+ [Bacillus subtilis, Mycolicibacterium smegmatis, Mycobacterium avium, Mycobacterium leprae, Helicobacter pylori, Mycobacterium tuberculosis variant bovis, Mycobacterium avium subsp. paratuberculosis]; cinnamyl alcohol + NADP+ <=> cinnamylaldehyde + NADPH [Mycolicibacterium smegmatis]; n-butyraldehyde + NADPH <=> n-butanol + NADP+ [Mycolicibacterium smegmatis]; n-octanal + NADPH + H+ <=> n-octanol + NADP+ [Mycolicibacterium smegmatis]
KM: 0.03 mM for octanal [Mycolicibacterium smegmatis]; 0.04 mM for cinnamaldehyde [Mycolicibacterium smegmatis]; 0.053 mM for benzaldehyde [Mycolicibacterium smegmatis]; 0.215 mM for Butyraldehyde [Mycolicibacterium smegmatis]; 0.5 mM for cinnamyl alcohol [Mycolicibacterium smegmatis]
Specific activity: 0.024 µmol/min/mg [Mycolicibacterium smegmatis]
Source tissue: liver [Equus sp.]
Subunits: dimer [Mycobacterium tuberculosis variant bovis]
Molecular weight: 37100 Da (calculated from amino acid sequence) [Mycolicibacterium smegmatis]; 38000 Da (SDS-PAGE) [Mycolicibacterium smegmatis]
Cloning: gene encoding ADHC cloned and sequenced [Mycolicibacterium smegmatis]; gene encoding NADP-dependent alcohol dehydrogenase cloned and sequenced [Mycobacterium tuberculosis variant bovis]
Application: medicine (enzyme as a target for anti-tuberculosis and other drugs) [Mycolicibacterium smegmatis, Mycobacterium leprae, Mycobacterium tuberculosis, Mycobacterium tuberculosis variant bovis, Mycobacterium avium subsp. paratuberculosis]; medicine (enzyme may be an interesting target for development of new anti-mycobacterial agents) [Mycolicibacterium smegmatis]

Ye, Q.; Hyndman, D.; Green, N.; Li, X.; Korithoski, B.; Jia, Z.; Flynn, T.G. Crystal structure of an aldehyde reductase Y50F mutant-NADP complex and its implications for substrate binding (2001), Proteins, 44, 12-19.
Organisms: Sus scrofa
Inhibitors (-): Sodium barbitone

Enzyme: EC 1.1.1.2: alcohol dehydrogenase (NADP+).
Ma 1994, Protein: yeast [Saccharomyces cerevisiae]; DSM 5473 [Thermococcus litoralis]
Barski 1995, Protein: human
Barski 1996, Protein: AKR1A1 (P14550) (human)
Bogin 1997, Protein: horse [Equus sp.]; human [Homo sapiens]; yeast [Saccharomyces cerevisiae]; formely Thermoanaerobium brockii [Thermoanaerobacter brockii]
Bogin 1997, Names used: TBADH [Thermoanaerobacter brockii]
Li 1997, Protein: yeast [Saccharomyces cerevisiae]
Van Iersel 1997, Protein: yeast; var. uvarum W34 [Saccharomyces cerevisiae]
Udovikova 1998, Protein: rat
Colrat 1999, Protein: mung bean [Vigna radiata]
Peralba 1999, Protein: frog [Pelophylax perezi]
Antoine 1999, Protein: yeast [Saccharomyces cerevisiae]
Antoine 1999, Names used: putative iron alcohol dehydrogenase [Schizosaccharomyces pombe]
Tani 2000, Protein: strainNCIB8250, strain HO1-N [Acinetobacter calcoaceticus]
Galamba 2001, Protein: var. bovis BCG [Mycobacterium tuberculosis]
Galamba 2001, Names used: alcohol dehydrogenase C [Mycolicibacterium smegmatis]